Pathway figure: Pilot Study of the Association of the DDAH2 −449G Polymorphism with Asymmetric Dimethylarginine and Hemodynamic Shock in Pediatric Sepsis
Paper: Pilot Study of the Association of the DDAH2 −449G Polymorphism with Asymmetric Dimethylarginine and Hemodynamic Shock in Pediatric Sepsis. Scott L. Weiss, et al. PLoS One. 2012;7(3):e33355. PMC3299781, F1
Possible Homo sapiens genes, matched automatically to the figure's text: NOS3, NOS2, NOS1, DDAH1

Caption: Onset of infection in sepsis leads to an up-regulation of inducible nitric oxide synthase (NOS) in response to lipopolysaccharide and pro-inflammatory cytokines. This consequently increases nitric oxide (NO) production, which has a multitude of effects on endothelial, vascular, and immune function. Asymmetric dimethylarginine (ADMA) is produced by the methylation of arginine residues on proteins by the enzyme protein-arginine methyltransferase (PRMT) and metabolized by dimethylarginine dimethylaminohydrolase (DDAH). ADMA competitively inhibits NOS, thereby limiting NO production.
